Tifa (MGI:MGI:2182965)
Organism: Mus musculus
Type: Gene Ontology causal activity model

Annotated activities:
- Tifa has protein binding; input Traf2; part of positive regulation of canonical NF-kappaB signal transduction (part of tumor necrosis factor-mediated signaling pathway) [PMID 11798190]